Curated chemical-gene interactions, Comparative Toxicogenomics Database
Organism: Mus musculus

The compound results in increased expression of protein:
- Bst2, Cd274, Cd40, Cd80, Cd86 (PMID 31093508)

The compound results in increased secretion of protein:
- Ifna2, Il12a, Il6, Tnf (PMID 31093508)

The compound binds to protein:
- Tlr7, Tlr8 (PMID 31093508)

The compound results in decreased expression of protein:
- Siglech (PMID 31093508)

Interactions in context:
- the compound results in increased expression of and results in increased secretion of GZMB protein (PMID 31093508)

Compound: CL 075 (MeSH C551788)
